BioModels MODEL1204280013: Sarma2012 - Interaction topologies of MAPK cascade (M1_K1_PSEQ_short_duration_signal)

Publication: PMID 22748295

Sarma2012 - Interaction topologies of MAPK cascade (M1_K1_PSEQ_short_duration_signal)
The paper presents the various interaction topologies between the kinases and phosphatases of MAPK cascade. They are represented as M1, M2, M3 and M4. The kinases of the cascades are MKKK, MKK and MK, and Phos1, Phos2 and Phos3 are phosphatases of the system. All three kinases in a M1 type network have specific phosphatases Phos1, Phos2 and Phos3 for the dephosphorylation process. In a M2 type system, kinases MKKK and MKK are dephosphorylated by Phos1 and MK is dephosphorylated by Phos2. The architecture of system like M3 is such that MKKK gets dephosphorylated by Phos1, whereas Phos2 dephosphorylates both MKK and MK. Finally, the MAPK cascade exhibiting more complex design of interaction such as M4 is such that MKKK and MKK are dephosphorylated by Phos1 whereas MKK and MK are dephosphorylated by Phos2. In addition, as it is plausible that the kinases can sequester their respective phosphatases by binding to them, this is considered in the design of the systems (PSEQ-sequestrated system; USEQ-Unsequestrated system). The robustness of different interaction designs of the systems is checked, considering both MichaelisMenten type kinetics (K1) and elementary mass action kinetics (K2). In the living systems, the MAPK cascade transmit both short and long duration signals where short duration signals trigger proliferation and long duration signals trigger cell differentiation. These signal variants are considered to interpret the systems behaviour. It is also tested how the robustness and signal response behaviour of K2 models are affected when K2 assumes quasi steady state (QSS). The combinations of the above variants resulted in 40 models (MODEL1204280001-40). All these 40 models are available from BioModels Database .
Models that correspond to type M4 with mass-action kinetics K2, in four condition 1) USEQ [ MODEL1204280020 - M4_K2_USEQ], 2) PSEQ [ MODEL1204280024 - M4_K2_PSEQ], 3) QSS_USEQ [ MODEL1204280036 - M4_K2_QSS_USEQ] and 4) QSS_PSEQ [ MODEL1204280040 - M4_K2_QSS_PSEQ] are available from the curated branch. The remaining 36 models can be accessed from the non-curated branch.
This model [ MODEL1204280013 - M1_K1_PSEQ_short_duration_signal] correspond to type M1 with MichaelisMenton type kinetics K1, in short_duration_signal and PSEQ (sequestrated ) condition. This model can accessed from the non-curated branch of BioModels Database .
This model is described in the article:
Different designs of kinase-phosphatase interactions and phosphatase sequestration shapes the robustness and signal flow in the MAPK cascade.
Sarma U, Ghosh I.
BMC Syst Biol. 2012 Jul 2;6(1):82.
Abstract:
ABSTRACT:
BACKGROUND: The three layer mitogen activated protein kinase (MAPK) signaling cascade exhibits different designs of interactions between its kinases and phosphatases. While the sequential interactions between the three kinases of the cascade are tightly preserved, the phosphatases of the cascade, such as MKP3 and PP2A, exhibit relatively diverse interactions with their substrate kinases. Additionally, the kinases of the MAPK cascade can also sequester their phosphatases. Thus, each topologically distinct interaction design of kinases and phosphatases could exhibit unique signal processing characteristics, and the presence of phosphatase sequestration may lead to further fine tuning of the propagated signal. RESULTS:
We have built four models of the MAPK cascade, each model with identical kinase-kinase interactions but unique kinases-phosphatases interactions. Our simulations unravelled that MAPK cascade's robustness to external perturbations is a function of nature of interaction between its kinases and phosphatases. The cascade's output robustness was enhanced when phosphatases were sequestrated by their target kinases. We uncovered a novel implicit/hidden negative feedback loop from the phosphatase MKP3 to its upstream kinase Raf-1, in a cascade resembling the B cell MAPK cascade. Notably, strength of the feedback loop was reciprocal to the strength of phosphatases' sequestration and stronger sequestration abolished the feedback loop completely. An experimental method to verify the presence of the feedback loop is also proposed. We further showed, when the models were activated by transient signal, memory (total time taken by the cascade output to reach its unstimulated level after removal of signal) of a cascade was determined by the specific designs of interaction among its kinases and phosphatases. CONCLUSIONS:
Differences in interaction designs among the kinases and phosphatases can differentially shape the robustness and signal response behaviour of the MAPK cascade and phosphatase sequestration dramatically enhances the robustness to perturbations in each of the cascade. An implicit negative feedback loop was uncovered from our analysis and we found that strength of the negative feedback loop is reciprocally related to the strength of phosphatase sequestration. Duration of output phosphorylation in response to a transient signal was also found to be determined by the individual cascade's kinase-phosphatase interaction design.

Compartments: compartment (size 1)

Species
- MKKK: symbol species_1; initial 300
- MKKK_P: symbol species_2; initial 0
- MKK: symbol species_3; initial 1200
- MKK_P: symbol species_4; initial 0
- MKK_PP: symbol species_5; initial 0
- MK: symbol species_6; initial 1200
- MK_P: symbol species_7; initial 0
- MK_PP: symbol species_8; initial 0
- P1: symbol species_9; initial 100
- P2: symbol species_10; initial 100
- P3: symbol species_11; initial 200
- Sig: symbol species_12; initial 10

Reactions
1. 1: MKKK => MKKK_P
   modifiers: Sig (raises the rate), MKKK
   rate = compartment_1 * function_1(species_1, parameter_1, k1, species_12)
   with k1 = 0.2
2. 2: MKKK_P => MKKK
   modifiers: P1 (raises the rate), MKKK, MKKK_P
   rate = compartment_1 * function_2(species_2, parameter_2, k2, species_9, species_1, parameter_3)
   with k2 = 0.01
3. 4: MKK_P => MKK_PP
   modifiers: MKKK_P (raises the rate), MKK (lowers the rate), MKK_P
   rate = compartment_1 * function_4(k4, species_2, species_4, parameter_7, species_3, parameter_6)
   with k4 = 0.1
4. 5: MKK_PP => MKK_P
   modifiers: MKK_P, MKK (lowers the rate), P2 (raises the rate), MKK_PP
   rate = compartment_1 * function_5(k5, species_5, parameter_8, species_4, species_3, species_10, parameter_9, parameter_4)
   with k5 = 0.1
5. 6: MKK_P => MKK
   modifiers: MKK_PP (lowers the rate), MKK, P2 (raises the rate), MKK_P
   rate = compartment_1 * function_6(k6, species_4, parameter_9, species_5, species_3, species_10, parameter_8, parameter_4)
   with k6 = 0.1
6. 7: MK => MK_P
   modifiers: MKK_PP (raises the rate), MK_P, MK
   rate = compartment_1 * function_7(k7, species_5, species_6, parameter_10, species_7, parameter_11)
   with k7 = 0.1
7. 8: MK_P => MK_PP
   modifiers: MKK_PP (raises the rate), MK (lowers the rate), MK_P
   rate = compartment_1 * function_8(k7, species_5, species_7, parameter_11, species_6, parameter_10)
   with k7 = 0.1
8. 9: MK_PP => MK_P
   modifiers: MK_P, MK (lowers the rate), P3 (raises the rate), MK_PP
   rate = compartment_1 * function_9(k9, species_8, parameter_12, species_7, species_6, species_11, parameter_13, parameter_5)
   with k9 = 0.1
9. 10: MK_P => MK
   modifiers: MK_PP (lowers the rate), MK, P3 (raises the rate), MK_P
   rate = compartment_1 * function_10(k10, species_7, parameter_13, species_8, species_6, species_11, parameter_12, parameter_5)
   with k10 = 0.1
10. 3: MKK => MKK_P
   modifiers: MKKK_P (raises the rate), MKK_P, MKK
   rate = compartment_1 * function_3(k3, species_2, species_3, parameter_6, species_4, parameter_7)
   with k3 = 0.1

Functions
- function_10(k10, MK_P, K10, MK_PP, MK, P3, K9, Kse3) = k10 * P3 * MK_P / K10 / (1 + MK / K9 + MK_P / K10 + MK_PP / Kse3)
- function_1(MKKK, K1, k1, Sig) = k1 * Sig * MKKK / (K1 + MKKK)
- function_2(MKKK_P, K2, k2, P1, MKKK, Kse1) = k2 * P1 * MKKK_P / K2 / (1 + MKKK_P / K2 + MKKK / Kse1)
- function_3(k3, MKKK_P, MKK, K3, MKK_P, K4) = k3 * MKKK_P * MKK / K3 / (1 + MKK / K3 + MKK_P / K4)
- function_4(k4, MKKK_P, MKK_P, K4, MKK, K3) = k4 * MKKK_P * MKK_P / K4 / (1 + MKK / K3 + MKK_P / K4)
- function_5(k5, MKK_PP, K5, MKK_P, MKK, P2, K6, Kse2) = k5 * P2 * MKK_PP / K5 / (1 + MKK_PP / K5 + MKK_P / K6 + MKK / Kse2)
- function_6(k6, MKK_P, K6, MKK_PP, MKK, P2, K5, Kse2) = k6 * P2 * MKK_P / K6 / (1 + MKK_PP / K5 + MKK_P / K6 + MKK / Kse2)
- function_7(k7, MKK_PP, MK, K7, MK_P, K8) = k7 * MKK_PP * MK / K7 / (1 + MK / K7 + MK_P / K8)
- function_8(k7, MKK_PP, MK_P, K8, MK, K7) = k7 * MKK_PP * MK_P / K8 / (1 + MK / K7 + MK_P / K8)
- function_9(k9, MK_PP, K9, MK_P, MK, P3, K10, Kse3) = k9 * P3 * MK_PP / K9 / (1 + MK / K9 + MK_P / K10 + MK_PP / Kse3)

Parameters
parameter_1 (K1) = 30; parameter_2 (K2) = 30; parameter_3 (Kse1) = 30; parameter_4 (Kse2) = 30; parameter_5 (Kse3) = 30; parameter_6 (K3) = 30; parameter_7 (K4) = 30; parameter_8 (K5) = 30; parameter_9 (K6) = 30; parameter_10 (K7) = 30; parameter_11 (K8) = 30; parameter_12 (K9) = 30
parameter_13 (K10) = 30

Events
- event_1: when time > 600, set species_12 = 0